Xanthine
Mus musculus, Comparative Toxicogenomics Database, MeSH D019820

Interactions in context:
- [Xanthine co-treated with XDH protein] results in increased expression of SOD2 protein (PMID 22718889)

Effects on cell and tissue processes:
- [2-chloroethyl ethyl sulfide affects metabolic process] which results in increased abundance of Xanthine, in Plasma (PMID 34534560)
- [Cadmium affects metabolic process] which results in increased abundance of Xanthine, in Brain (PMID 34381081)
- [cyanoginosin LR affects regulation of metabolic process] which results in increased abundance of Xanthine, in Liver (PMID 26984711)
- [bisphenol A affects xanthine metabolic process] which results in decreased abundance of Xanthine, in Liver (PMID 31778932)
- [decabromodiphenyl ethane affects xanthine metabolic process] which results in increased abundance of Xanthine, in Liver (PMID 35817173)
- [Glyphosate affects xanthine metabolic process] which results in decreased abundance of Xanthine, in Testis (PMID 37087751)
